Pathway: UMP biosynthesis via salvage pathway
Organism: Pseudomonas aeruginosa (strain LESB58)

Class: Pyrimidine metabolism

Sub-pathway: UMP from uracil
Step 1 of 1: Uracil phosphoribosyltransferase, gene upp (PLES_50321), UniProt B7V0J2, EC 2.4.2.9
  UMP + diphosphate = 5-phospho-alpha-D-ribose 1-diphosphate + uracil [RHEA:13017]
  Cofactors: Mg(2+)
  Regulation: Allosterically activated by GTP.
  Function: Catalyzes the conversion of uracil and 5-phospho-alpha-D-ribose 1-diphosphate (PRPP) to UMP and diphosphate.
  Evidence for the pathway: by sequence model
